T-box(Trp) regulon
Lactococcus lactis subsp. cremoris SK11, RegPrecise 3

Biological process: Amino acid metabolism
Effector: Trp-tRNA
Regulator family: RF00230
Regulog: T-box(Trp) - Streptococcaceae
Regulator type: RNA regulatory element
Size: 4 genes in 2 operons
Method: comparative genomics reconstruction; positions are relative to the first gene's start codon

Regulated operons:
Operon trpS
  Element: TAAAATTTATTACAA... at -341 (score 92.3)
  trpS (LACR_0058): Tryptophanyl-tRNA synthetase (EC 6.1.1.2) ## type 2
Operon trpE-trpG-trpD
  Element: ATTTAAAGTCGAAAA... at -312 (score 40.9)
  trpE (LACR_1560): Anthranilate synthase, aminase component (EC 4.1.3.27) # TrpAa
  trpG (LACR_1559): Anthranilate synthase, amidotransferase component (EC 4.1.3.27) @ Para-aminobenzoate synthase, amidotransferase component (EC 2.6.1.85) # TrpAb@PabAb
  trpD (LACR_1558): Anthranilate phosphoribosyltransferase (EC 2.4.2.18)
